ZNF165 (zinc finger protein 165)
Homo sapiens, CollecTRI

Content: signed transcription factor to target gene interactions collected from curated and text-mined resources

Repressed targets (3):
- PMEPA1 (prostate transmembrane protein, androgen induced 1): SIGNOR; PMID 26567849
- SMAD7 (SMAD family member 7): SIGNOR; PMID 26567849
- SMURF2 (SMAD specific E3 ubiquitin protein ligase 2): SIGNOR; PMID 26567849
